EC 2.1.1.192: 23S rRNA (adenine(2503)-C(2))-methyltransferase (part 2 of 2)

- Methylibium petroleiphilum (strain ATCC BAA-1232 / LMG 22953 / PM1): rlmN (A2SHB8)
- Methylobacillus flagellatus (strain ATCC 51484 / DSM 6875 / VKM B-1610 / KT): rlmN (Q1H0U6)
- Methylobacterium radiotolerans (strain ATCC 27329 / DSM 1819 / JCM 2831 / NBRC 15690 / NCIMB 10815 / 0-1): rlmN (B1M1U6)
- Methylobacterium sp. (strain 4-46): rlmN (B0UQR1)
- Methylocella silvestris (strain DSM 15510 / CIP 108128 / LMG 27833 / NCIMB 13906 / BL2): rlmN (B8EIR0)
- Methylococcus capsulatus (strain ATCC 33009 / NCIMB 11132 / Bath): rlmN (Q603C0)
- Methylorubrum extorquens (strain PA1) (Methylobacterium extorquens): rlmN (A9W383)
- Methylorubrum populi (strain ATCC BAA-705 / NCIMB 13946 / BJ001) (Methylobacterium populi): rlmN (B1ZG98)
- Microcystis aeruginosa (strain NIES-843 / IAM M-2473): rlmN (B0JT33)
- Moorella thermoacetica (strain ATCC 39073 / JCM 9320): rlmN (Q2RK16)
- Mycobacterium bovis (strain ATCC BAA-935 / AF2122/97): rlmN (P0A645)
- Mycobacterium bovis (strain BCG / Pasteur 1173P2): rlmN (A1KMM4)
- Mycobacterium bovis (strain BCG / Tokyo 172 / ATCC 35737 / TMC 1019): rlmN (C1AFZ5)
- Mycobacterium marinum (strain ATCC BAA-535 / M): rlmN (B2HJP3)
- Mycobacterium sp. (strain JLS): rlmN (A3PXZ7)
- Mycobacterium sp. (strain KMS): rlmN (A1UEJ3)
- Mycobacterium sp. (strain MCS): rlmN (Q1BAG9)
- Mycobacterium tuberculosis (strain ATCC 25177 / H37Ra): rlmN (A5U6N5)
- Mycobacterium tuberculosis (strain ATCC 25618 / H37Rv): rlmN (P9WH15)
- Mycobacterium tuberculosis (strain CDC 1551 / Oshkosh): rlmN (P9WH14)
- Mycobacterium ulcerans (strain Agy99): rlmN (A0PQ89)
- Mycolicibacterium gilvum (strain PYR-GCK) (Mycobacterium gilvum (strain PYR-GCK)): rlmN (A4TC75)
- Mycolicibacterium paratuberculosis (strain ATCC BAA-968 / K-10) (Mycobacterium paratuberculosis): rlmN (Q73VR8)
- Mycolicibacterium smegmatis (strain ATCC 700084 / mc(2)155) (Mycobacterium smegmatis): rlmN (A0QVE4)
- Mycolicibacterium vanbaalenii (strain DSM 7251 / JCM 13017 / BCRC 16820 / KCTC 9966 / NRRL B-24157 / PYR-1) (Mycobacterium vanbaalenii): rlmN (A1T787)
- Myxococcus xanthus (strain DK1622): rlmN1 (Q1DCU1), rlmN2 (Q1D6I6)
- Natranaerobius thermophilus (strain ATCC BAA-1301 / DSM 18059 / JW/NM-WN-LF): rlmN (B2A2K6)
- Nautilia profundicola (strain ATCC BAA-1463 / DSM 18972 / AmH): rlmN (B9L721)
- Neisseria gonorrhoeae (strain ATCC 700825 / FA 1090): rlmN (Q5F911)
- Neisseria gonorrhoeae (strain NCCP11945): rlmN (B4RMG2)
- Neisseria meningitidis serogroup A / serotype 4A (strain DSM 15465 / Z2491): rlmN (A1ISB3)
- Neisseria meningitidis serogroup B (strain ATCC BAA-335 / MC58): rlmN (Q9JZ42)
- Neisseria meningitidis serogroup C (strain 053442): rlmN (A9LZN6)
- Neisseria meningitidis serogroup C / serotype 2a (strain ATCC 700532 / DSM 15464 / FAM18): rlmN (A1KUD6)
- Nitratidesulfovibrio vulgaris (strain ATCC 29579 / DSM 644 / CCUG 34227 / NCIMB 8303 / VKM B-1760 / Hildenborough) (Desulfovibrio vulgaris): rlmN (Q727F1)
- Nitratidesulfovibrio vulgaris (strain DP4) (Desulfovibrio vulgaris): rlmN (A1VAL8)
- Nitratidesulfovibrio vulgaris (strain DSM 19637 / Miyazaki F) (Desulfovibrio vulgaris): rlmN (B8DRU2)
- Nitratiruptor sp. (strain SB155-2): rlmN (A6Q115)
- Nitrobacter hamburgensis (strain DSM 10229 / NCIMB 13809 / X14): rlmN (Q1QHE3)
- Nitrobacter winogradskyi (strain ATCC 25391 / DSM 10237 / CIP 104748 / NCIMB 11846 / Nb-255): rlmN (Q3SNT2)
- Nitrosococcus oceani (strain ATCC 19707 / BCRC 17464 / JCM 30415 / NCIMB 11848 / C-107): rlmN (Q3JCN4)
- Nitrosomonas europaea (strain ATCC 19718 / CIP 103999 / KCTC 2705 / NBRC 14298): rlmN (Q82XV4)
- Nitrosomonas eutropha (strain DSM 101675 / C91 / Nm57): rlmN (Q0AE39)
- Nitrosospira multiformis (strain ATCC 25196 / NCIMB 11849 / C 71): rlmN (Q2Y6F3)
- Nocardia farcinica (strain IFM 10152): rlmN (Q5YS67)
- Nocardioides sp. (strain ATCC BAA-499 / JS614): rlmN (A1SLQ4)
- Nostoc punctiforme (strain ATCC 29133 / PCC 73102): rlmN (B2J6D0)
- Nostoc sp. (strain PCC 7120 / SAG 25.82 / UTEX 2576): rlmN (Q8YZV0)
- Novosphingobium aromaticivorans (strain ATCC 700278 / DSM 12444 / CCUG 56034 / CIP 105152 / NBRC 16084 / F199): rlmN (Q2G8E3)
- Oceanobacillus iheyensis (strain DSM 14371 / CIP 107618 / JCM 11309 / KCTC 3954 / HTE831): rlmN (Q8ELW7)
- Oleidesulfovibrio alaskensis (strain ATCC BAA-1058 / DSM 17464 / G20) (Desulfovibrio alaskensis): rlmN (Q30X35)
- Opitutus terrae (strain DSM 11246 / JCM 15787 / PB90-1): rlmN1 (B1ZQZ5), rlmN2 (B1ZVM5), rlmN3 (B2A0B9)
- Parabacteroides distasonis (strain ATCC 8503 / DSM 20701 / CIP 104284 / JCM 5825 / NCTC 11152): rlmN (A6L8G0)
- Paraburkholderia phymatum (strain DSM 17167 / CIP 108236 / LMG 21445 / STM815) (Burkholderia phymatum): rlmN (B2JIV3)
- Paraburkholderia phytofirmans (strain DSM 17436 / LMG 22146 / PsJN) (Burkholderia phytofirmans): rlmN (B2SXT2)
- Paraburkholderia xenovorans (strain LB400): rlmN (Q13X26)
- Paracidovorax citrulli (strain AAC00-1) (Acidovorax citrulli): rlmN (A1TM24)
- Paracoccus denitrificans (strain Pd 1222): rlmN (A1B4Z8)
- Parafrankia sp. (strain EAN1pec): rlmN (A8L6D8)
- Paramagnetospirillum magneticum (strain ATCC 700264 / AMB-1) (Magnetospirillum magneticum): rlmN (Q2W897)
- Parasynechococcus marenigrum (strain WH8102): rlmN (Q7U8K0)
- Parvibaculum lavamentivorans (strain DS-1 / DSM 13023 / NCIMB 13966): rlmN (A7HSW7)
- Pasteurella multocida (strain Pm70): rlmN (Q9CJJ8)
- Pectobacterium atrosepticum (strain SCRI 1043 / ATCC BAA-672) (Erwinia carotovora subsp. atroseptica): rlmN (Q6D273)
- Pelobacter propionicus (strain DSM 2379 / NBRC 103807 / OttBd1): rlmN (A1AL40)
- Pelodictyon phaeoclathratiforme (strain DSM 5477 / BU-1): rlmN (B4SA62)
- Pelotomaculum thermopropionicum (strain DSM 13744 / JCM 10971 / SI): rlmN (A5D1B6)
- Petrotoga mobilis (strain DSM 10674 / SJ95): rlmN (A9BIC0)
- Phenylobacterium zucineum (strain HLK1): rlmN (B4RCA4)
- Phocaeicola vulgatus (strain ATCC 8482 / DSM 1447 / JCM 5826 / CCUG 4940 / NBRC 14291 / NCTC 11154) (Bacteroides vulgatus): rlmN (A6L3I9)
- Photobacterium profundum (strain SS9): rlmN (Q6LU52)
- Photorhabdus laumondii subsp. laumondii (strain DSM 15139 / CIP 105565 / TT01) (Photorhabdus luminescens subsp. laumondii): rlmN (Q7N709)
- Picosynechococcus sp. (strain ATCC 27264 / PCC 7002 / PR-6) (Agmenellum quadruplicatum): rlmN (B1XQH8)
- Polaromonas naphthalenivorans (strain CJ2): rlmN (A1VNF1)
- Polaromonas sp. (strain JS666 / ATCC BAA-500): rlmN (Q12AB5)
- Polynucleobacter asymbioticus (strain DSM 18221 / CIP 109841 / QLW-P1DMWA-1) (Polynucleobacter necessarius subsp. asymbioticus): rlmN (A4SYE2)
- Porphyromonas gingivalis (strain ATCC 33277 / DSM 20709 / CIP 103683 / JCM 12257 / NCTC 11834 / 2561): rlmN (B2RMI0)
- Porphyromonas gingivalis (strain ATCC BAA-308 / W83): rlmN (Q7MTB0)
- Prochlorococcus marinus (strain AS9601): rlmN (A2BT57)
- Prochlorococcus marinus (strain MIT 9211): rlmN (A9BCH2)
- Prochlorococcus marinus (strain MIT 9215): rlmN (A8G6Y2)
- Prochlorococcus marinus (strain MIT 9301): rlmN (A3PEX0)
- Prochlorococcus marinus (strain MIT 9303): rlmN (A2C6T3)
- Prochlorococcus marinus (strain MIT 9312): rlmN (Q318R1)
- Prochlorococcus marinus (strain MIT 9313): rlmN (Q7V5P5)
- Prochlorococcus marinus (strain MIT 9515): rlmN (A2BYK7)
- Prochlorococcus marinus (strain NATL1A): rlmN (A2C4M8)
- Prochlorococcus marinus (strain NATL2A): rlmN (Q46J26)
- Prochlorococcus marinus (strain SARG / CCMP1375 / SS120): rlmN (Q7VA32)
- Prochlorococcus marinus subsp. pastoris (strain CCMP1986 / NIES-2087 / MED4): rlmN (Q7V010)
- Prosthecochloris aestuarii (strain DSM 271 / SK 413): rlmN (B4S808)
- Proteus mirabilis (strain HI4320): rlmN (B4EZT6)
- Protochlamydia amoebophila (strain UWE25): rlmN1 (Q6MED6), rlmN2 (Q6MDD0)
- Pseudoalteromonas atlantica (strain T6c / ATCC BAA-1087): rlmN (Q15R53)
- Pseudoalteromonas translucida (strain TAC 125): rlmN (Q3ID16)
- Pseudomonas aeruginosa (strain ATCC 15692 / DSM 22644 / CIP 104116 / JCM 14847 / LMG 12228 / 1C / PRS 101 / PAO1): rlmN (Q51385)
- Pseudomonas aeruginosa (strain UCBPP-PA14): rlmN (Q02RW0)
- Pseudomonas entomophila (strain DSM 28517 / CCUG 61470 / CECT 7985 / L48): rlmN (Q1IEI4)
- Pseudomonas fluorescens (strain ATCC BAA-477 / NRRL B-23932 / Pf-5): rlmN (Q4K6U6)
- Pseudomonas fluorescens (strain Pf0-1): rlmN (Q3K7B3)
- Pseudomonas fluorescens (strain SBW25): rlmN (C3K1L7)
- Pseudomonas paraeruginosa (strain DSM 24068 / PA7) (Pseudomonas aeruginosa (strain PA7)): rlmN (A6V0V7)
- Pseudomonas putida (strain ATCC 47054 / DSM 6125 / CFBP 8728 / NCIMB 11950 / KT2440): rlmN (Q88PK0)
- Pseudomonas putida (strain ATCC 700007 / DSM 6899 / JCM 31910 / BCRC 17059 / LMG 24140 / F1): rlmN (A5VYT2)
- Pseudomonas putida (strain GB-1): rlmN (B0KPI4)
- Pseudomonas putida (strain W619): rlmN (B1JDQ5)
- Pseudomonas savastanoi pv. phaseolicola (strain 1448A / Race 6) (Pseudomonas syringae pv. phaseolicola (strain 1448A / Race 6)): rlmN (Q48LZ7)
- Pseudomonas syringae pv. syringae (strain B728a): rlmN (Q4ZX26)
- Pseudomonas syringae pv. tomato (strain ATCC BAA-871 / DC3000): rlmN (Q886Z3)
- Pseudothermotoga lettingae (strain ATCC BAA-301 / DSM 14385 / NBRC 107922 / TMO) (Thermotoga lettingae): rlmN (A8F8C2)
- Psychrobacter arcticus (strain DSM 17307 / VKM B-2377 / 273-4): rlmN (Q4FTX0)
- Psychrobacter cryohalolentis (strain ATCC BAA-1226 / DSM 17306 / VKM B-2378 / K5): rlmN (Q1QD22)
- Psychrobacter sp. (strain PRwf-1): rlmN (A5WGQ4)
- Psychromonas ingrahamii (strain DSM 17664 / CCUG 51855 / 37): rlmN (A1SU36)
- Ralstonia nicotianae (strain ATCC BAA-1114 / GMI1000) (Ralstonia solanacearum): rlmN (Q8Y032)
- Ralstonia pickettii (strain 12J): rlmN (B2U9U6)
- Rhizobium etli (strain ATCC 51251 / DSM 11541 / JCM 21823 / NBRC 15573 / CFN 42): rlmN (Q2K3B1)
- Rhizobium etli (strain CIAT 652): rlmN (B3PQY8)
- Rhizobium johnstonii (strain DSM 114642 / LMG 32736 / 3841) (Rhizobium leguminosarum bv. viciae): rlmN (Q1MAN2)
- Rhizobium leguminosarum bv. trifolii (strain WSM2304): rlmN (B5ZTF1)
- Rhizobium meliloti (strain 1021) (Ensifer meliloti) (Sinorhizobium meliloti): rlmN (Q92L68)
- Rhizobium rhizogenes (strain K84 / ATCC BAA-868) (Agrobacterium radiobacter): rlmN (B9JCI9)
- Rhizorhabdus wittichii (strain DSM 6014 / CCUG 31198 / JCM 15750 / NBRC 105917 / EY 4224 / RW1) (Sphingomonas wittichii): rlmN (A5VAJ8)
- Rhodococcus erythropolis (strain PR4 / NBRC 100887): rlmN (C0ZY23)
- Rhodococcus jostii (strain RHA1): rlmN (Q0S277)
- Rhodococcus opacus (strain B4): rlmN (C1B2V0)
- Rhodopirellula baltica (strain DSM 10527 / NCIMB 13988 / SH1): rlmN (Q7UHU7)
- Rhodopseudomonas palustris (strain ATCC BAA-98 / CGA009): rlmN (Q6NCS3)
- Rhodopseudomonas palustris (strain BisA53): rlmN (Q07VN5)
- Rhodopseudomonas palustris (strain BisB18): rlmN (Q21DC2)
- Rhodopseudomonas palustris (strain BisB5): rlmN (Q13D92)
- Rhodopseudomonas palustris (strain HaA2): rlmN (Q2J405)
- Rhodopseudomonas palustris (strain TIE-1): rlmN (B3Q9D7)
- Rhodospirillum rubrum (strain ATCC 11170 / ATH 1.1.1 / DSM 467 / LMG 4362 / NCIMB 8255 / S1): rlmN (Q2RP22)
- Rippkaea orientalis (strain PCC 8801 / RF-1) (Cyanothece sp. (strain PCC 8801)): rlmN (B7K4N4)
- Roseiflexus castenholzii (strain DSM 13941 / HLO8): rlmN (A7NPY6)
- Roseiflexus sp. (strain RS-1): rlmN (A5UT23)
- Roseobacter denitrificans (strain ATCC 33942 / OCh 114) (Erythrobacter sp. (strain OCh 114)) (Roseobacter denitrificans): rlmN (Q16DM2)
- Rubrobacter xylanophilus (strain DSM 9941 / JCM 11954 / NBRC 16129 / PRD-1): rlmN (Q1AYW0)
- Ruegeria pomeroyi (strain ATCC 700808 / DSM 15171 / DSS-3) (Silicibacter pomeroyi): rlmN (Q5LN66)
- Ruegeria sp. (strain TM1040) (Silicibacter sp.): rlmN (Q1GC70)
- Ruminiclostridium cellulolyticum (strain ATCC 35319 / DSM 5812 / JCM 6584 / H10) (Clostridium cellulolyticum): rlmN (B8I259)
- Ruthia magnifica subsp. Calyptogena magnifica: rlmN (A1AW44)
- Saccharophagus degradans (strain 2-40 / ATCC 43961 / DSM 17024): rlmN (Q21KT6)
- Saccharopolyspora erythraea (strain ATCC 11635 / DSM 40517 / JCM 4748 / NBRC 13426 / NCIMB 8594 / NRRL 2338): rlmN (A4FMC5)
- Salinibacter ruber (strain DSM 13855 / M31): rlmN (Q2S0P9)
- Salinispora arenicola (strain CNS-205): rlmN (A8M6B6)
- Salinispora tropica (strain ATCC BAA-916 / DSM 44818 / JCM 13857 / NBRC 105044 / CNB-440): rlmN (A4X4J7)
- Salmonella agona (strain SL483): rlmN (B5F1A0)
- Salmonella arizonae (strain ATCC BAA-731 / CDC346-86 / RSK2980): rlmN (A9MHL3)
- Salmonella choleraesuis (strain SC-B67): rlmN (Q57LI4)
- Salmonella dublin (strain CT_02021853): rlmN (B5FR66)
- Salmonella enteritidis PT4 (strain P125109): rlmN (B5R584)
- Salmonella gallinarum (strain 287/91 / NCTC 13346): rlmN (B5RCZ4)
- Salmonella heidelberg (strain SL476): rlmN (B4TD95)
- Salmonella newport (strain SL254): rlmN (B4T0Q1)
- Salmonella paratyphi A (strain AKU_12601): rlmN (B5BAY3)
- Salmonella paratyphi A (strain ATCC 9150 / SARB42): rlmN (Q5PNI4)
- Salmonella paratyphi B (strain ATCC BAA-1250 / SPB7): rlmN (A9N1Z8)
- Salmonella paratyphi C (strain RKS4594): rlmN (C0PYM8)
- Salmonella schwarzengrund (strain CVM19633): rlmN (B4TR97)
- Salmonella typhi: rlmN (Q8Z4P2)
- Salmonella typhimurium (strain LT2 / SGSC1412 / ATCC 700720): rlmN (Q8ZN52)
- Serratia proteamaculans (strain 568): rlmN (A8GHW8)
- Shewanella amazonensis (strain ATCC BAA-1098 / SB2B): rlmN (A1S866)
- Shewanella baltica (strain OS155 / ATCC BAA-1091): rlmN (A3D6W2)
- Shewanella baltica (strain OS185): rlmN (A6WQQ0)
- Shewanella baltica (strain OS195): rlmN (A9KXL1)
- Shewanella baltica (strain OS223): rlmN (B8E9S4)
- Shewanella denitrificans (strain OS217 / ATCC BAA-1090 / DSM 15013): rlmN (Q12PT7)
- Shewanella frigidimarina (strain NCIMB 400): rlmN (Q085U9)
- Shewanella halifaxensis (strain HAW-EB4): rlmN (B0TLI1)
- Shewanella loihica (strain ATCC BAA-1088 / PV-4): rlmN (A3QCF9)
- Shewanella oneidensis (strain ATCC 700550 / JCM 31522 / CIP 106686 / LMG 19005 / NCIMB 14063 / MR-1): rlmN (Q8EC29)
- Shewanella pealeana (strain ATCC 700345 / ANG-SQ1): rlmN (A8H242)
- Shewanella putrefaciens (strain CN-32 / ATCC BAA-453): rlmN (A4Y8U3)
- Shewanella sediminis (strain HAW-EB3): rlmN (A8FT67)
- Shewanella sp. (strain ANA-3): rlmN (A0KUJ2)
- Shewanella sp. (strain MR-4): rlmN (Q0HKW2)
- Shewanella sp. (strain MR-7): rlmN (Q0HX60)
- Shewanella sp. (strain W3-18-1): rlmN (A1RHQ0)
- Shewanella woodyi (strain ATCC 51908 / MS32): rlmN (B1KKI9)
- Shigella boydii serotype 18 (strain CDC 3083-94 / BS512): rlmN (B2TXU2)
- Shigella boydii serotype 4 (strain Sb227): rlmN (Q31XX3)
- Shigella dysenteriae serotype 1 (strain Sd197): rlmN (Q32D45)
- Shigella flexneri: rlmN (Q83K42)
- Shigella flexneri serotype 5b (strain 8401): rlmN (Q0T202)
- Shigella sonnei (strain Ss046): rlmN (Q3YZ35)
- Shouchella clausii (strain KSM-K16) (Alkalihalobacillus clausii): rlmN (Q5WKB6)
- Sinorhizobium fredii (strain NBRC 101917 / NGR234): rlmN (C3MAJ1)
- Sinorhizobium medicae (strain WSM419) (Ensifer medicae): rlmN (A6UE14)
- Sodalis glossinidius (strain morsitans): rlmN (Q2NS37)
- Solibacter usitatus (strain Ellin6076): rlmN (Q01QF9)
- Solidesulfovibrio magneticus (strain ATCC 700980 / DSM 13731 / RS-1) (Desulfovibrio magneticus): rlmN (C4XTP4)
- Sorangium cellulosum (strain So ce56) (Polyangium cellulosum (strain So ce56)): rlmN (A9FFJ6)
- Sphingopyxis alaskensis (strain DSM 13593 / LMG 18877 / RB2256) (Sphingomonas alaskensis): rlmN (Q1GV98)
- Spiroplasma citri: rlmN (Q6XK03)
- Staphylococcus aureus (strain COL): rlmN (Q5HGL4)
- Staphylococcus aureus (strain JH1): rlmN (A6U137)
- Staphylococcus aureus (strain JH9): rlmN (A5ISA3)
- Staphylococcus aureus (strain MRSA252): rlmN (Q6GHL7)
- Staphylococcus aureus (strain MSSA476): rlmN (Q6G9Z5)
- Staphylococcus aureus (strain MW2): rlmN (Q8NX16)
- Staphylococcus aureus (strain Mu3 / ATCC 700698): rlmN (A7X1H8)
- Staphylococcus aureus (strain Mu50 / ATCC 700699): rlmN (Q99UQ0)
- Staphylococcus aureus (strain N315): rlmN (Q7A600)
- Staphylococcus aureus (strain NCTC 8325 / PS 47): rlmN (Q2FZ66)
- Staphylococcus aureus (strain Newman): rlmN (A6QGB8)
- Staphylococcus aureus (strain USA300 / TCH1516): rlmN (A8Z3Q4)
- Staphylococcus aureus (strain USA300): rlmN (Q2FHM0)
- Staphylococcus aureus (strain bovine RF122 / ET3-1): rlmN (Q2YXJ8)
- Staphylococcus carnosus (strain TM300): rlmN (B9DPM7)
- Staphylococcus epidermidis (strain ATCC 12228 / FDA PCI 1200): rlmN (Q8CSW0)
- Staphylococcus epidermidis (strain ATCC 35984 / DSM 28319 / BCRC 17069 / CCUG 31568 / BM 3577 / RP62A): rlmN (Q5HPX3)
- Staphylococcus haemolyticus (strain JCSC1435): rlmN (Q4L5R9)
- Staphylococcus saprophyticus subsp. saprophyticus (strain ATCC 15305 / DSM 20229 / NCIMB 8711 / NCTC 7292 / S-41): rlmN (Q49WZ9)
- Stenotrophomonas maltophilia (strain K279a): rlmN (B2FNQ6)
- Stenotrophomonas maltophilia (strain R551-3): rlmN (B4SSW3)
- Streptococcus agalactiae serotype III (strain NEM316): rlmN (Q8E6Q7)
- Streptococcus agalactiae serotype Ia (strain ATCC 27591 / A909 / CDC SS700): rlmN (Q3K2R2)
- Streptococcus agalactiae serotype V (strain ATCC BAA-611 / 2603 V/R): rlmN (Q8E1A3)
- Streptococcus equi subsp. equi (strain 4047): rlmN (C0MBZ4)
- Streptococcus equi subsp. zooepidemicus (strain H70): rlmN (C0MD67)
- Streptococcus equi subsp. zooepidemicus (strain MGCS10565): rlmN (B4U1T1)
- Streptococcus gordonii (strain Challis / ATCC 35105 / BCRC 15272 / CH1 / DL1 / V288): rlmN (A8AVZ7)
- Streptococcus mutans serotype c (strain ATCC 700610 / UA159): rlmN (Q8DVG8)
- Streptococcus pneumoniae (strain 70585): rlmN (C1C6B0)
- Streptococcus pneumoniae (strain ATCC BAA-255 / R6): rlmN (Q8DQG7)
- Streptococcus pneumoniae (strain CGSP14): rlmN (B2INF0)
- Streptococcus pneumoniae (strain Hungary19A-6): rlmN (B1IAU3)
- Streptococcus pneumoniae (strain P1031): rlmN (C1CJL5)
- Streptococcus pneumoniae serotype 19F (strain G54): rlmN (B5E369)
- Streptococcus pneumoniae serotype 2 (strain D39 / NCTC 7466): rlmN (Q04LD5)
- Streptococcus pneumoniae serotype 4 (strain ATCC BAA-334 / TIGR4): rlmN (Q97RN5)
- Streptococcus pyogenes serotype M1: rlmN (Q99YU5)
- Streptococcus pyogenes serotype M12 (strain MGAS2096): rlmN (Q1JAS5)
- Streptococcus pyogenes serotype M12 (strain MGAS9429): rlmN (Q1JKX6)
- Streptococcus pyogenes serotype M18 (strain MGAS8232): rlmN (Q8P058)
- Streptococcus pyogenes serotype M2 (strain MGAS10270): rlmN (Q1JG02)
- Streptococcus pyogenes serotype M28 (strain MGAS6180): rlmN (Q48SK0)
- Streptococcus pyogenes serotype M3 (strain ATCC BAA-595 / MGAS315): rlmN (P0DF10)
- Streptococcus pyogenes serotype M3 (strain SSI-1): rlmN (P0DF11)
- Streptococcus pyogenes serotype M4 (strain MGAS10750): rlmN (Q1J5R7)
- Streptococcus pyogenes serotype M49 (strain NZ131): rlmN (B5XMB1)
- Streptococcus pyogenes serotype M5 (strain Manfredo): rlmN (A2RDK1)
- Streptococcus pyogenes serotype M6 (strain ATCC BAA-946 / MGAS10394): rlmN (Q5XAZ6)
- Streptococcus sanguinis (strain SK36): rlmN (A3CLL3)
- Streptococcus suis (strain 98HAH33): rlmN (A4W3A5)
- Streptococcus thermophilus (strain ATCC BAA-250 / LMG 18311): rlmN (Q5M2V3)
- Streptococcus thermophilus (strain ATCC BAA-491 / LMD-9): rlmN (Q03J17)
- Streptococcus thermophilus (strain CNRZ 1066): rlmN (Q5LY98)
- Streptococcus uberis (strain ATCC BAA-854 / 0140J): rlmN (B9DUW7)
- Streptomyces avermitilis (strain ATCC 31267 / DSM 46492 / JCM 5070 / NBRC 14893 / NCIMB 12804 / NRRL 8165 / MA-4680): rlmN (Q82JY3)
- Streptomyces coelicolor (strain ATCC BAA-471 / A3(2) / M145): rlmN (O86754)
- Streptomyces griseus subsp. griseus (strain JCM 4626 / CBS 651.72 / NBRC 13350 / KCC S-0626 / ISP 5235): rlmN (B1VYT2)
- Stutzerimonas stutzeri (strain A1501) (Pseudomonas stutzeri): rlmN (A4VNX4)
- Sulfurimonas denitrificans (strain ATCC 33889 / DSM 1251) (Thiomicrospira denitrificans (strain ATCC 33889 / DSM 1251)): rlmN (Q30NR4)
- Sulfurovum sp. (strain NBC37-1): rlmN (A6QCU6)
- Symbiobacterium thermophilum (strain DSM 24528 / JCM 14929 / IAM 14863 / T): rlmN (Q67PQ7)
- Synechococcus elongatus (strain ATCC 33912 / PCC 7942 / FACHB-805) (Anacystis nidulans R2): rlmN (Q31MD1)
- Synechococcus sp. (strain ATCC 27144 / PCC 6301 / SAUG 1402/1) (Anacystis nidulans): rlmN (Q5MZJ6)
- Synechococcus sp. (strain CC9311): rlmN (Q0I7M1)
- Synechococcus sp. (strain CC9605): rlmN (Q3AHX9)
- Synechococcus sp. (strain CC9902): rlmN (Q3AZA0)
- Synechococcus sp. (strain JA-2-3B'a(2-13)) (Cyanobacteria bacterium Yellowstone B-Prime): rlmN (Q2JMN2)
- Synechococcus sp. (strain JA-3-3Ab) (Cyanobacteria bacterium Yellowstone A-Prime): rlmN (Q2JRQ8)
- Synechococcus sp. (strain RCC307): rlmN (A5GVE8)
- Synechococcus sp. (strain WH7803): rlmN (A5GNG9)
- Synechocystis sp. (strain ATCC 27184 / PCC 6803 / Kazusa): rlmN (Q55880)
- Syntrophobacter fumaroxidans (strain DSM 10017 / MPOB): rlmN (A0LQM1)
- Syntrophomonas wolfei subsp. wolfei (strain DSM 2245B / Goettingen): rlmN (Q0AXL8)
- Syntrophotalea carbinolica (strain DSM 2380 / NBRC 103641 / GraBd1) (Pelobacter carbinolicus): rlmN (Q3A2Z4)
- Syntrophus aciditrophicus (strain SB): rlmN (Q2LUM5)
- Thermoanaerobacter pseudethanolicus (strain ATCC 33223 / 39E) (Clostridium thermohydrosulfuricum): rlmN (B0KA06)
- Thermoanaerobacter sp. (strain X514): rlmN (B0K1Y9)
- Thermobifida fusca (strain YX): rlmN (Q47S46)
- Thermosipho melanesiensis (strain DSM 12029 / CIP 104789 / BI429): rlmN (A6LN47)
- Thermosynechococcus vestitus (strain NIES-2133 / IAM M-273 / BP-1): rlmN (Q8DG98)
- Thermotoga maritima (strain ATCC 43589 / DSM 3109 / JCM 10099 / NBRC 100826 / MSB8): rlmN (Q9X240)
- Thermotoga neapolitana (strain ATCC 49049 / DSM 4359 / NBRC 107923 / NS-E): rlmN (B9K7Z6)
- Thermotoga petrophila (strain ATCC BAA-488 / DSM 13995 / JCM 10881 / RKU-1): rlmN (A5ILF6)
- Thermotoga sp. (strain RQ2): rlmN (B1LAW7)
- Thermus thermophilus (strain ATCC 27634 / DSM 579 / HB8): rlmN (Q5SGZ3)
- Thermus thermophilus (strain ATCC BAA-163 / DSM 7039 / HB27): rlmN (Q72HC1)
- Thiobacillus denitrificans (strain ATCC 25259 / T1): rlmN (Q3SL73)
- Tolumonas auensis (strain DSM 9187 / NBRC 110442 / TA 4): rlmN (C4LC34)
- Treponema denticola (strain ATCC 35405 / DSM 14222 / CIP 103919 / JCM 8153 / KCTC 15104): rlmN (Q73KZ3)
- Treponema pallidum (strain DSM 117211 / Nichols): rlmN (O83107)
- Treponema pallidum subsp. pallidum (strain SS14): rlmN (B2S216)
- Trichodesmium erythraeum (strain IMS101): rlmN (Q110I1)
- Trichormus variabilis (strain ATCC 29413 / PCC 7937) (Anabaena variabilis): rlmN (Q3M9B9)
- Verminephrobacter eiseniae (strain EF01-2): rlmN (A1WE19)
- Vesicomyosocius okutanii subsp. Calyptogena okutanii (strain HA): rlmN (A5CX33)
- Vibrio atlanticus (strain LGP32) (Vibrio splendidus (strain Mel32)): rlmN (B7VJT5)
- Vibrio campbellii (strain ATCC BAA-1116): rlmN (A7MU39)
- Vibrio cholerae serotype O1 (strain ATCC 39315 / El Tor Inaba N16961): rlmN (Q9KTX3)
- Vibrio cholerae serotype O1 (strain ATCC 39541 / Classical Ogawa 395 / O395): rlmN (A5F3F8)
- Vibrio cholerae serotype O1 (strain M66-2): rlmN (C3LT10)
- Vibrio parahaemolyticus serotype O3:K6 (strain RIMD 2210633): rlmN (Q87S19)
- Vibrio vulnificus (strain CMCP6): rlmN (Q8DEZ6)
- Vibrio vulnificus (strain YJ016): rlmN (Q7MNF3)
- Wigglesworthia glossinidia brevipalpis: rlmN (Q8D1Y5)
- Wolinella succinogenes (strain ATCC 29543 / DSM 1740 / CCUG 13145 / JCM 31913 / LMG 7466 / NCTC 11488 / FDC 602W) (Vibrio succinogenes): rlmN (Q7MSW1)
- Xanthobacter versatilis: rlmN (A7ICB3)
- Xanthomonas campestris pv. campestris (strain 8004): rlmN (Q4UUL5)
- Xanthomonas campestris pv. campestris (strain ATCC 33913 / DSM 3586 / NCPPB 528 / LMG 568 / P 25): rlmN (Q8P984)
- Xanthomonas campestris pv. campestris (strain B100): rlmN (B0RT51)
- Xanthomonas citri pv. citri (strain 306): rlmN (Q8PKZ1)
- Xanthomonas euvesicatoria pv. vesicatoria (strain 85-10) (Xanthomonas campestris pv. vesicatoria): rlmN (Q3BTW5)
- Xanthomonas oryzae pv. oryzae (strain KACC10331 / KXO85): rlmN (Q5GZT3)
- Xanthomonas oryzae pv. oryzae (strain MAFF 311018): rlmN (Q2P2T0)
- Xanthomonas oryzae pv. oryzae (strain PXO99A): rlmN1 (B2SMB3)
- Xylella fastidiosa (strain 9a5c): rlmN (Q9PG43)
- Xylella fastidiosa (strain M12): rlmN (B0U494)
- Xylella fastidiosa (strain M23): rlmN (B2I7V5)
- Xylella fastidiosa (strain Temecula1 / ATCC 700964): rlmN (Q87B36)
- Yersinia enterocolitica serotype O:8 / biotype 1B (strain NCTC 13174 / 8081): rlmN (A1JKR9)
- Yersinia pestis: rlmN (Q7CJM9)
- Yersinia pestis (strain Pestoides F): rlmN (A4TMU0)
- Yersinia pestis bv. Antiqua (strain Angola): rlmN (A9R805)
- Yersinia pestis bv. Antiqua (strain Antiqua): rlmN (Q1C5I5)
- Yersinia pestis bv. Antiqua (strain Nepal516): rlmN (Q1CK94)
- Yersinia pseudotuberculosis serotype I (strain IP32953): rlmN (Q667Z6)
- Yersinia pseudotuberculosis serotype IB (strain PB1/+): rlmN (B2K9Q3)
- Yersinia pseudotuberculosis serotype O:1b (strain IP 31758): rlmN (A7FFY6)
- Yersinia pseudotuberculosis serotype O:3 (strain YPIII): rlmN (B1JS02)
- Zymomonas mobilis subsp. mobilis (strain ATCC 31821 / ZM4 / CP4): rlmN (Q5NNQ4)
